Pathway: CTP biosynthesis via de novo pathway
Organism: Microcystis aeruginosa (strain NIES-843 / IAM M-2473)

Class: Pyrimidine metabolism

Sub-pathway: CTP from UDP
Step 2 of 2: CTP synthase, gene pyrG (MAE_14480), UniProt B0JU82, EC 6.3.4.2
  UTP + L-glutamine + ATP + H2O = CTP + L-glutamate + ADP + phosphate + 2 H(+) [RHEA:26426]
  L-glutamine + H2O = L-glutamate + NH4(+) [RHEA:15889]
  UTP + NH4(+) + ATP = CTP + ADP + phosphate + 2 H(+) [RHEA:16597]
  Regulation: Allosterically activated by GTP, when glutamine is the substrate; GTP has no effect on the reaction when ammonia is the substrate. The allosteric effector GTP functions by stabilizing the protein conformation that binds the tetrahedral intermediate(s) formed during glutamine hydrolysis. Inhibited by the product CTP, via allosteric rather than competitive inhibition.
  Evidence for the pathway: by sequence model
